Target: COMTD1
Organism: Homo sapiens
Identifier: Q86VU5
Protein name: Catechol O-methyltransferase domain-containing protein 1

Regulation collected from pathway and interaction resources:
1. MYC (Myc proto-oncogene protein) activates COMTD1 [SPIKE; PMID 17093053]
2. AR (Androgen receptor) regulates transcription of COMTD1 [HTRIdb; PMID 20610535]

Intercellular roles and location: intracellular, transmembrane, transmembrane predicted